EC 1.11.1.13: manganese peroxidase (BRENDA) (part 6 of 10)
Reaction: 2 Mn(II) + 2 H+ + H2O2 = 2 Mn(III) + 2 H2O
pH stability in Moniliophthora roreri: 3 (recombinant wild-type enzyme retains 26% activity after 24 h, while mutant A172W/K168V shows increased stability and retains 54% activity after 24 h, measured with 2,2'-azino-bis(3-ethylbenzothiazoline-6-sulfonic acid) as a substrate) [Bronikowski 2018]; 6 (recombinant wild-type enzyme retains 38% activity after 24 h, while mutant A172W/K168V shows increased stability and retains 72% activity after 24 h, measured with 2,2'-azino-bis(3-ethylbenzothiazoline-6-sulfonic acid) as a substrate) [Bronikowski 2018]
Cloning in Moniliophthora roreri: codon-optimized gene mrmnp1, high level recombinant expression of wild-type and mutant enzymes in Pichia pastoris strain X-33 with proper heme incorporation in to the resulting enzyme proteins [Bronikowski 2018]
Names used in Moniliophthora roreri: MnP [Bronikowski 2018]; Moror_3885 [Bronikowski 2018]; MrMnP1 [Bronikowski 2018]; short MnP [Bronikowski 2018]

Protein in Cerrena unicolor: studied in [Elisashvili 2009]; A0A7D5FUQ6 [Zhang 2020, Zhang 2018, Chowdhary 2019]
Natural substrates and products in Cerrena unicolor: the enzyme is essential for lignin degradation [Elisashvili 2009]; 2 Mn(II) + 2 H+ + H2O2 -> 2 Mn(III) + 2 H2O [Zhang 2020, Zhang 2018, Chowdhary 2019]
Substrates and products in Cerrena unicolor: brilliant blue R + H2O2 -> ? (dye decolorization) [Zhang 2020, Zhang 2018]; bromophenol blue + H2O2 -> ? (dye decolorization) [Zhang 2020, Zhang 2018]; crystal violet + H2O2 -> ? (dye decolorization) [Zhang 2020, Zhang 2018]; fluorene + H2O2 -> 9H-fluorene-3,4-diol (denim bleaching PAH degradation, product analysis by HPLC) [Zhang 2020]; methyl orange + H2O2 -> ? (dye decolorization) [Zhang 2020, Zhang 2018]; isozyme MnP3 shows a broad substrate specificity [Zhang 2020]; phenanthrene + 2 H+ + 2 H2O2 -> phenanthrene-9,10-dione + 2 H2O (denim bleaching PAH degradation, product analysis by HPLC) [Zhang 2020]; Remazol Brilliant Blue R + H2O2 -> ? (dye decolorization) [Zhang 2020, Zhang 2018]; 2,2'-azino-bis(3-ethylbenzothiazoline-6-sulfonic acid) + 2 H+ + H2O2 -> oxidized 2,2'-azino-bis(3-ethylbenzothiazoline-6-sulfonic acid) + 2 H2O [Zhang 2018]; 2,6-dimethoxyphenol + 2 H+ + H2O2 -> oxidized 2,6-dimethoxyphenol + 2 H2O [Zhang 2018]; Congo red + H2O2 -> ? (dye decolorization) [Zhang 2018]; guaiacol + 2 H+ + H2O2 -> oxidized guaiacol + 2 H2O [Zhang 2018]; evaluation of the dye decolorization ability of the purified enzyme, MnP-BBP6, the enzyme is used to decolorize different types of synthetic dyes including RBBR, Congo red (CR), brilliant blue R (BBR), methyl orange (MO), bromophenol blue (BPB), and crystal violet (CV). Denim bleaching by the purified MnP-BBP6 [Zhang 2018]; gallic acid + H2O2 -> ? [Chowdhary 2019]
Cofactors in Cerrena unicolor: heme b (manganese peroxidase (MnP) is an extracellular glycosylated heme protein, it harbors one heme b (iron(II)-protoporphyrin IX) group per subunit) [Zhang 2020]; heme [Zhang 2018, Chowdhary 2019]
Metals and ions in Cerrena unicolor: Manganese [Elisashvili 2009]; Ca2+ (two Ca2+ per subunit) [Zhang 2020]; Fe2+ (in the heme b group) [Zhang 2020]; Ca2+ (required, enzyme-bound, 40% inhibition at 10 mM) [Zhang 2018]; Fe2+ (in the heme group) [Zhang 2018]; Mg2+ (slightly activating at 10 mM) [Zhang 2018]; Mn2+ (20% activating at 10 mM) [Zhang 2018]; poor effects by 10 mM of Zn2+, Na+, and K+ [Zhang 2018]
Activators (+) in Cerrena unicolor: ferulic acid [Zhang 2018]; gallic acid [Zhang 2018]; Tween 80 [Zhang 2018]
Inhibitors (-) in Cerrena unicolor: Ca2+ (30% inhibition at 10 mM, Ca2+ reduces the enzyme stability by 40%) [Zhang 2018]
KM in Cerrena unicolor: 0.0321 mM for H2O2 (pH 4.8, 30°C) [Zhang 2018]; 0.0467 mM for Mn(II) (pH 4.8, 30°C) [Zhang 2018]
Specific activity in Cerrena unicolor: enzyme yield is species-dependent and strain-dependent, the carbon source and lignocellulosic substrate play a crucial role in enzyme production [Elisashvili 2009]; 112.4 µmol/min/mg (purified enzyme, pH 4.8, 30°C) [Zhang 2018]
Function in Cerrena unicolor: physiological function (manganese peroxidase (MnP) is an extracellular glycosylated heme protein produced by various basidiomycetous fungi. It requires hydrogen peroxide as an oxidant to function. In the catalytic cycle of MnP, Mn2+ is oxidized into Mn3+. A complex of Mn3+ and organic acid with low molecular weight is subsequently formed and acts as a diffusible redox-mediator to attack phenolic lignin structures and break the aromatic rings of lignin polymers. The recombinant isozyme MnP3 from Cerrena unicolor strain BBP6 has strong decolorizing activity on a variety of dyes and it is efficient in denim bleaching. It is also able to degrade fluorene and phenanthrene effectively. Due to its broad substrate specificity, MnP is capable of transforming many structurally different pollutants such as synthetic dyes, PAHs and pesticides) [Zhang 2020]; physiological function (manganese peroxidase is a key contributor in the microbial ligninolytic system. It mainly oxidizes Mn2+ ions that remain present in wood and soils, into more reactive Mn3+ form, stabilized by fungal chelators like oxalic acids. Mn3+ acts as a diffusible redox intermediate, a low molecular weight compound, which breaks phenolic lignin and produces free radicals that have a tendency to disintegrate involuntarily) [Chowdhary 2019]
Localisation in Cerrena unicolor: extracellular [Elisashvili 2009]; extracellular (manganese peroxidase (MnP) is an extracellular glycosylated heme protein) [Zhang 2020, Zhang 2018]
Source tissue in Cerrena unicolor: culture condition (grown on dyes containing agar plates) [Chowdhary 2019]
Post-translational modification in Cerrena unicolor: glycoprotein (manganese peroxidase (MnP) is an extracellular glycosylated heme protein) [Zhang 2020]
Subunits in Cerrena unicolor: x * 45000, SDS-PAGE [Zhang 2018, Chowdhary 2019]
pH optimum in Cerrena unicolor: 4.7 [Zhang 2020]; 4.8 [Zhang 2018]; 4.5 [Chowdhary 2019]
pH range in Cerrena unicolor: 3.5-6 (activity range, profile overview) [Zhang 2020]; 3.5-5.5 (over 50% of maximal activity within this range) [Zhang 2018]
Temperature optimum in Cerrena unicolor: 55 °C [Zhang 2020]; 60 °C [Zhang 2018, Chowdhary 2019]
Temperature range in Cerrena unicolor: 20-70 °C (activity range, profile overview) [Zhang 2020]
pH stability in Cerrena unicolor: 3.5-4.7 (over 50% of maximal activity remains, recombinant enzyme, pH stability profile, overview) [Zhang 2020]; 3-7.5 (purified enzyme, 30°C, full stability at pH 4.5, below 10% activity remaining at pH 3.0 and pH 7.5, 90% at pH 4.0, 80% at pH 5.0, and 30% at pH 6.0) [Zhang 2018]; 4.8 (stable at) [Chowdhary 2019]
Thermal stability in Cerrena unicolor: 20-55 °C (over 80% of maximal activity remains, recombinant enzyme, temperature stability profile, overview) [Zhang 2020]; 20 °C (purified enzyme, pH 4.8, 90% activity remaining) [Zhang 2018]; 40 °C (purified enzyme, pH 4.8, completely stable at) [Zhang 2018]; 60 °C (purified enzyme, pH 4.8, 75% activity remaining) [Zhang 2018]; 80 °C (purified enzyme, pH 4.8, inactivation) [Zhang 2018]
Stability in Cerrena unicolor: Ca2+ reduces the enzyme stability by 40% at 10 mM [Zhang 2018]
Cloning in Cerrena unicolor: gene mnp3, recombinant expression of isozyme MnP3 as soluble extracellular protein in Pichia pastoris using alpha-factor as the signal peptide the recombinant enzyme has a MnP activity of 154.5 U/l [Zhang 2020]
Purification in Cerrena unicolor: native enzyme 6.9fold by anion exchange chromatography [Zhang 2018]
Application in Cerrena unicolor: industry (the ligninolytic enzymes of Basidiomycete are of fundamental importance for the efficient bioconversion of plant residues and they are prospective for the various biotechnological applications in pulp and paper, food, textile and dye industries, bioremediation, cosmetics, analytic biochemistry, and many others) [Elisashvili 2009]; environmental protection (as to denim bleaching, sodium hypochlorite treatment is primarily used and this gives rise to problems such as chemical injuries, denim yellowness and reduced denim strength. To ensure the low-cost and ecofriendly advantages, denim biobleaching using oxidizing enzymes such as manganese peroxidases (MnPs) and laccases is an ideal alternative. In the presence of MnPs, denim bleaching by laccases is greatly enhanced. Usage of recombinant white-rot fungi MnP in denim bleaching and PAH degradation) [Zhang 2020]; the recombinant isotzyme MnP3 from Cerrena unicolor strain BBP6, rMnP3-BBP6, has promising biotechnological application potential in textile industries and polycyclic aromatic hydrocarbon bioremediation [Zhang 2020]; biofuel production (microbial MnPs can convert lignin into biomass so that the sugar can be converted into biofuels) [Chowdhary 2019]; environmental protection (manganese peroxidases have a potential for degradation of many xenobiotic compounds and produce polymeric products formulated them into valuable tools for bioremediation purposes) [Chowdhary 2019]; maganese peroxidase (MnP) has a great application potential and ample opportunities in diverse area, such as alcohol, pulp and paper, biofuel, agriculture, cosmetic, textile, and food industries, detailed overview [Chowdhary 2019]
Names used in Cerrena unicolor: manganese peroxidase [Elisashvili 2009]; manganese-dependent peroxidase [Elisashvili 2009]; MnP [Elisashvili 2009, Zhang 2018, Chowdhary 2019]; MnP3 [Zhang 2020]; rMnP3-BBP6 [Zhang 2020]; MnP-BBP6 [Zhang 2018]; Mn2+:H2O2 oxidoreductase [Chowdhary 2019]

Protein in Bjerkandera adusta: white rot fungus [Dzedzyulya 2000]; studied in [Wang 2002, Palma 2000, Hofrichter 2002, Catal 2008, Elisashvili 2009]
Natural substrates and products in Bjerkandera adusta: the enzyme is essential for lignin degradation [Elisashvili 2009]
Substrates and products in Bjerkandera adusta: Mn2+ + H+ + H2O2 -> Mn3+ + H2O [Dzedzyulya 2000, Wang 2002, Palma 2000, Hofrichter 2002]; no activity with veratryl alcohol [Dzedzyulya 2000, Palma 2000]; in absence of Mn2+ enzyme oxidizes 2,2-azino-di-3-ethylbenzothiazoline-6-sulfonate, o-phenylenediamine and phenol red, the former two are stimulated, the latter is inhibited by Mn2+, guaiacol and pyrocatechol are oxidized only in presence of Mn2+ [Dzedzyulya 2000]; 2,2-azino-di-3-ethylbenzothiazoline-6-sulfonate + H+ + H2O2 <=> ? [Wang 2002]; 2,2-azino-di-3-ethylbenzothiazoline-6-sulfonate + Mn2+ + H2O2 <=> ? [Wang 2002]; 2,6-dimethoxyphenol + H+ + H2O2 <=> ? [Wang 2002]; guaiacol + H+ + H2O2 <=> ? [Wang 2002]; guaiacol + Mn2+ + H2O2 <=> ? [Wang 2002]; Mn2+-dependent and Mn2+-independent peroxidase activities, substrates: 2,6-dimethoxyphenol, 2,2-azino-di-3-ethylbenzothiazoline-6-sulfonate, guaiacol and veratryl alcohol [Wang 2002]; enzyme oxidizes 4-aminophenol and hydroquinone [Wang 2002]; enzyme oxidizes 2,2-azino-di-3-ethylbenzothiazoline-6-sulfonate [Wang 2002]; enzyme oxidizes 2,6-dimethoxyphenol [Wang 2002]; veratryl alcohol + H+ + H2O2 <=> ? [Wang 2002]; veratryl alcohol + Mn2+ + H2O2 <=> ? [Wang 2002]; MnP oxidizes phenolic and nonphenolic aromatic compounds, e.g. phenol red and veratryl alcohol [Hofrichter 2002]; catalyzes the oxidation of Mn(II) to Mn(III), which in turn can oxidize phenolic substrates [Catal 2008]
Cofactors in Bjerkandera adusta: heme (heme protein) [Wang 2002, Palma 2000, Hofrichter 2002]
Metals and ions in Bjerkandera adusta: Mn2+ (stimulates oxidation of 2,2-azino-di-3-ethylbenzothiazoline-6-sulfonate and o-phenylenediamine) [Dzedzyulya 2000]; Manganese [Catal 2008, Elisashvili 2009]
Activators (+) in Bjerkandera adusta: H2O2 (highest Mn2+-oxidation activity when the H2O2 concentration is 0.1 mM) [Wang 2002]; selenium [Catal 2008]
Inhibitors (-) in Bjerkandera adusta: Mn2+ (inhibits oxidation of phenol red) [Dzedzyulya 2000]; selenium [Catal 2008]
KM in Bjerkandera adusta: 0.00366 mM for 2,6-dimethoxyphenol (Mn2+-dependent activity) [Wang 2002]; 0.0045 mM for H2O2 [Wang 2002]; 0.0125 mM for 2,2-azino-di-3-ethylbenzothiazoline-6-sulfonate (Mn2+-independent activity) [Wang 2002]; 0.015 mM for 2,2-azino-di-3-ethylbenzothiazoline-6-sulfonate (Mn2+-dependent activity) [Wang 2002]; 0.017 mM for Mn2+ [Wang 2002]; 0.1445 mM for 2,6-dimethoxyphenol (Mn2+-independent activity) [Wang 2002]; 0.222 mM for guaiacol (Mn2+-dependent activity) [Wang 2002]; 0.432 mM for veratryl alcohol (Mn2+-dependent activity) [Wang 2002]; 4.96 mM for guaiacol (Mn2+-independent activity) [Wang 2002]; 5.3 mM for veratryl alcohol (Mn2+-independent activity) [Wang 2002]
kcat in Bjerkandera adusta: 5.33 s-1 for veratryl alcohol (Mn2+-independent activity) [Wang 2002]; 14.5 s-1 for guaiacol (Mn2+-independent activity) [Wang 2002]; 31.7 s-1 for guaiacol (Mn2+-dependent activity) [Wang 2002]; 39.5 s-1 for veratryl alcohol (Mn2+-dependent activity) [Wang 2002]; 70 s-1 for 2,6-dimethoxyphenol (Mn2+-independent activity) [Wang 2002]; 120 s-1 for 2,2-azino-di-3-ethylbenzothiazoline-6-sulfonate (Mn2+-dependent activity) [Wang 2002]; 139 s-1 for 2,2-azino-di-3-ethylbenzothiazoline-6-sulfonate (Mn2+-independent activity) [Wang 2002]; 150 s-1 for Mn2+ [Wang 2002]; 225 s-1 for H2O2 [Wang 2002]; 320 s-1 for 2,6-dimethoxyphenol (Mn2+-dependent activity) [Wang 2002]
Specific activity in Bjerkandera adusta: enzyme yield is species-dependent and strain-dependent, the carbon source and lignocellulosic substrate play a crucial role in enzyme production [Elisashvili 2009]
Localisation in Bjerkandera adusta: extracellular [Wang 2002, Palma 2000, Hofrichter 2002, Catal 2008, Elisashvili 2009]
Post-translational modification in Bjerkandera adusta: glycoprotein [Wang 2002, Palma 2000, Hofrichter 2002]
Subunits in Bjerkandera adusta: x * 43000, SDS-PAGE [Dzedzyulya 2000, Wang 2002]; x * 43000, isoelectrofocusing [Dzedzyulya 2000]; x * 36600, MALDI-TOF mass spectrometric analysis, more accurate reflection of the true molecular weight than by SDS-PAGE [Wang 2002]
Molecular weight in Bjerkandera adusta: 43000 Da (x * 43000, SDS-PAGE) [Dzedzyulya 2000, Wang 2002]; 43000 Da (x * 43000, isoelectrofocusing) [Dzedzyulya 2000]; 36600 Da (x * 36600, MALDI-TOF mass spectrometric analysis, more accurate reflection of the true molecular weight than by SDS-PAGE) [Wang 2002]; 44000 Da [Hofrichter 2002]
pH optimum in Bjerkandera adusta: pI: 3.5 [Dzedzyulya 2000, Wang 2002]; 4.5 (Mn2+ oxidation) [Dzedzyulya 2000]; 3 (Mn2+-independent peroxidase activity) [Wang 2002]; 5 (Mn2+-dependent peroxidase activity) [Wang 2002]; 4.5 (activity assay) [Catal 2008]
Temperature optimum in Bjerkandera adusta: 60 °C (highest Mn2+ oxidation rate over 1 min) [Wang 2002]; 25 °C (activity assay) [Catal 2008]
pH stability in Bjerkandera adusta: polyethylene glycol-modified enzyme shows greater stability to lower pH than native enzyme [Wang 2002]; 10 (enzyme loses activity rapidly at pH 10) [Wang 2002]
Thermal stability in Bjerkandera adusta: polyethylene glycol-modified enzyme shows greater stability to higher temperatures than native enzyme [Wang 2002]
Purification in Bjerkandera adusta: 24fold purification [Wang 2002]
Application in Bjerkandera adusta: environmental protection (polycyclic aromatic hydrocarbon degradation) [Wang 2002]; degradation (various aspects of the biotechnological uses of these fungi have been studied regarding the nonspecific ligninolytic system of white-red fungi such as the degradation of industrial textile dye effluents and various xenobiotics) [Catal 2008]; industry (the ligninolytic enzymes of Basidiomycete are of fundamental importance for the efficient bioconversion of plant residues and they are prospective for the various biotechnological applications in pulp and paper, food, textile and dye industries, bioremediation, cosmetics, analytic biochemistry, and many others) [Elisashvili 2009]
Names used in Bjerkandera adusta: manganese-dependent peroxidase [Catal 2008, Elisashvili 2009]; MnP [Catal 2008, Elisashvili 2009]; manganese peroxidase [Elisashvili 2009]

Protein in Pleurotus eryngii: studied in [Wang 2002, Palma 2000, Hofrichter 2002]; white rot fungus, strain CBS 613.91, 2 isoenzymes: MnP1 and MnP2 [Sarkar 1997, Martinez 1996]
Natural substrates and products in Pleurotus eryngii: Mn2+ + H+ + H2O2 -> Mn3+ + H2O (involved in lignin-degradation) [Sarkar 1997, Martinez 1996, Palma 2000, Hofrichter 2002]; Mn2+ + H+ + H2O2 -> Mn3+ + H2O (preferential degradation of lignin in wheat straw) [Sarkar 1997]
Substrates and products in Pleurotus eryngii: 2,6-dimethoxyphenol + H+ + H2O2 <=> ? [Wang 2002]; Mn2+ + H+ + H2O2 -> Mn3+ + H2O [Wang 2002, Sarkar 1997, Hofrichter 2002]; veratryl alcohol + H+ + H2O2 <=> ? [Wang 2002]; in absence of Mn2+ the enzyme oxidizes 2,2-azino-di-3-ethylbenzothiazoline-6-sulfonate [Sarkar 1997, Martinez 1996]; Mn2+-independent peroxidase activity on 2,6-dimethoxyphenol and veratryl alcohol [Sarkar 1997, Martinez 1996, Palma 2000]; Mn2+-independent oxidase activity on NAD(P)H [Sarkar 1997, Martinez 1996]; 2,6-dimethoxyphenol + H2O2 + H+ <=> coerulignone + H2O [Martinez 1996]; 4-(4-hydroxy-3-methoxy-phenyl)-2-butanone + H2O2 -> 4-[6,2'-dihydroxy-5,3'-dimethoxy-5'-(3-oxo-butyl)-biphenyl]-butan-2-one + 4-(4-hydroxy-3-methoxyphenyl)-3-buten-2-one + 4-[6,2'-dihydroxy-5,3'-dimethoxy-5'-(3-oxo-butyl)-biphenyl]-3-buten-2-one + 3-(3-oxo-butyl)-hexa-2,4-dienedioic acid-1-methyl ester [Martinez 1996]; Mn2+ + H+ + H2O2 -> Mn3+ + H2O (product: Mn3+ oxidizes vanillylideneacetone) [Martinez 1996]; Mn2+ + H+ + H2O2 -> Mn3+ + H2O (product: Mn3+ oxidizes 2,6-dimethoxyphenol) [Martinez 1996, Palma 2000]; Mn2+ + H+ + H2O2 -> Mn3+ + H2O (product: Mn3+ oxidizes phenol red) [Martinez 1996]; Mn2+ + H+ + H2O2 -> Mn3+ + H2O (product: Mn3+ oxidizes a variety of phenols) [Martinez 1996]; Mn2+-independent peroxidase activity against phenolic substrates, e.g. phenol red [Martinez 1996]; Mn2+-dependent oxidation of 2,2-azino-di-3-ethylbenzothiazoline-6-sulfonate [Martinez 1996]; NADH + H2O2 + H+ <=> ? [Martinez 1996]; veratryl alcohol + H2O2 + H+ <=> ? [Martinez 1996]; MnP oxidizes phenolic and nonphenolic aromatic compounds, e.g. phenol red and veratryl alcohol [Hofrichter 2002]
Cofactors in Pleurotus eryngii: heme (heme protein) [Wang 2002, Palma 2000, Hofrichter 2002]; heme (one mol heme per mol of enzyme) [Martinez 1996]
Activators (+) in Pleurotus eryngii: strong increase of MnP levels by growth in presence of peptone, compared with glucose-ammonium tartrate medium [Sarkar 1997, Martinez 1996]
Inhibitors (-) in Pleurotus eryngii: H2O2 (25% inhibition at 0.5 mM, 75% inhibition at 1 mM) [Martinez 1996]; Mn2+ (partial inhibition of oxidation of NAD(P)H at the beginning of the reaction, NADH: 0.1 mM Mn2+ causes 97% inhibition of MP1 and 72% inhibition of MP2) [Martinez 1996]; Mn2+ inhibits MnP synthesis [Martinez 1996]; Sodium metavanadate (partially inhibits only peroxidase activity against veratryl alcohol) [Martinez 1996]
KM in Pleurotus eryngii: 0.006-0.009 mM for H2O2 [Wang 2002]; 0.02 mM for Mn2+ (below) [Wang 2002]; 0.3 mM for 2,6-dimethoxyphenol [Wang 2002]; 3 mM for veratryl alcohol [Wang 2002]; 0.005 mM for vanillylideneacetone (0.1 mM Mn2+, 0.1 mM H2O2) [Martinez 1996]; 0.006-0.01 mM for H2O2 (0.1 mM Mn2+) [Martinez 1996]; 0.01 mM for 2,6-dimethoxyphenol (0.1 mM Mn2+, 0.1 mM H2O2) [Martinez 1996]; 0.015 mM for Mn2+ (0.1 mM 2,6-dimethoxyphenol, 0.1 mM H2O2) [Martinez 1996]; 0.02 mM for Mn2+ (0.1 mM H2O2) [Martinez 1996]; 0.06-0.07 mM for NADH [Martinez 1996]; 0.16-0.25 mM for 2,6-dimethoxyphenol (0.1 mM H2O2) [Martinez 1996]; 3-3.5 mM for veratryl alcohol (0.1 mM H2O2) [Martinez 1996]
Specific activity in Pleurotus eryngii: 170 µmol/min/mg (MP2) [Martinez 1996]; 187 µmol/min/mg (MP1) [Martinez 1996]
Post-translational modification in Pleurotus eryngii: glycoprotein [Wang 2002, Palma 2000, Hofrichter 2002]; glycoprotein (5% carbohydrate content) [Sarkar 1997]; glycoprotein (MP1: up to 5% carbohydrate, MP2: up to 7% carbohydrate) [Martinez 1996]
Subunits in Pleurotus eryngii: x * 43000, SDS-PAGE [Wang 2002, Sarkar 1997, Martinez 1996]
Molecular weight in Pleurotus eryngii: 43000 Da (x * 43000, SDS-PAGE) [Wang 2002, Sarkar 1997, Martinez 1996]; 43000 Da [Hofrichter 2002]
pH optimum in Pleurotus eryngii: 3 [Wang 2002]; 5 [Wang 2002]; 3 (oxidation of 2,6-dimethoxyphenol and veratryl alcohol in absence of Mn2+) [Sarkar 1997, Martinez 1996]; 3.5 (oxidation of NAD(P)H) [Sarkar 1997, Martinez 1996]; 5 (oxidation of Mn2+) [Sarkar 1997, Martinez 1996]; 2 isozymes: pI 3.8 and 3.7 [Martinez 1996]; 4 (oxidation of 2,6-dimethoxyphenol in presence of Mn2+) [Martinez 1996]
pH range in Pleurotus eryngii: 3-5 (oxidation of veratryl alcohol decreases more than 95% when the pH is increased from 3 to 4.5 and nearly absent at pH 5) [Martinez 1996]; 3-3.5 (pH 3.5: decrease of 95% of oxidation of Mn2+, pH 3: nearly no oxidation of Mn2+) [Martinez 1996]
Storage in Pleurotus eryngii: -20°C, stable [Martinez 1996, Palma 2000]; 4°C, 72 h, stable [Martinez 1996]
Oxidation stability in Pleurotus eryngii: higher resistance to H2O2 than MnP from Phanerochaete chrysosporium [Martinez 1996]
Crystal structure in Pleurotus eryngii: crystal structure [Hofrichter 2002]
Purification in Pleurotus eryngii: MnP1 and MnP2 [Sarkar 1997, Martinez 1996]; 25fold purification [Martinez 1996]
Application in Pleurotus eryngii: nutrition (biotechnological applications related to animal feeding) [Sarkar 1997]; paper production (preferential degradation of lignin in wheat straw, an important property for biotechnological applications related to pulp and paper industry) [Sarkar 1997]; paper production [Palma 2000]

Protein in Phlebia radiata: white rot fungus, strain 79 [Karhunen 1990]; studied in [Hofrichter 2002, Songulashvili 2007]; mnp2 (Q70LM3) [Chowdhary 2019]
Reaction and mechanism in Phlebia radiata: 2 Mn(II) + 2 H+ + H2O2 = 2 Mn(III) + 2 H2O (mechanism) [Karhunen 1990, Hofrichter 2002]
Natural substrates and products in Phlebia radiata: Mn2+ + H+ + H2O2 -> Mn3+ + H2O (involved in lignin-degradation) [Hofrichter 2002]; 2 Mn(II) + 2 H+ + H2O2 -> 2 Mn(III) + 2 H2O [Chowdhary 2019]
Substrates and products in Phlebia radiata: Mn2+ + H+ + H2O2 -> Mn3+ + H2O (completion of MnP catalytic cycle requires Mn2+; product: Mn3+ oxidizes vanillylacetone) [Karhunen 1990]; Mn2+ + H+ + H2O2 -> Mn3+ + H2O (completion of MnP catalytic cycle requires Mn2+; product: Mn3+ oxidizes phenol red) [Karhunen 1990]; Mn2+ + H+ + H2O2 -> Mn3+ + H2O (completion of MnP catalytic cycle requires Mn2+; product: Mn3+ oxidizes a variety of phenols) [Karhunen 1990]; Mn2+ + H+ + H2O2 -> Mn3+ + H2O (completion of MnP catalytic cycle requires Mn2+; product: Mn3+ oxidizes several methoxylated and hydroxylated phenolic compounds) [Karhunen 1990]; poor substrates: benzoate, benzaldehyde or benzyl alcohol [Karhunen 1990]; enzyme oxidizes 2,2-azino-di-3-ethylbenzothiazoline-6-sulfonate [Karhunen 1990]; in absence of H2O2 the enzyme oxidizes Mn-dependently NADH to NAD+, generating H2O2 for oxidizing other substrates [Karhunen 1990]; catalytic cycle with oxidized intermediates MnP compound I and II [Karhunen 1990]; no activity with veratryl alcohol [Karhunen 1990]; Mn-dependent oxidation of phenols requires superoxide anion and H2O2, phenolic hydroxyl group is essential [Karhunen 1990]; in absence of H2O2 the enzyme oxidizes Mn-dependently NADPH+ to NADP+ [Karhunen 1990]; in presence of Mn2+ enzyme oxidizes various organic compounds [Karhunen 1990]; Mn2+ + H+ + H2O2 -> Mn3+ + H2O (product: Mn3+ oxidizes lignin) [Hofrichter 2002]; MnP oxidizes nitroaromatic compounds [Hofrichter 2002]; phenol red + H2O2 -> ? [Songulashvili 2007]
Cofactors in Phlebia radiata: heme (iron protoporphyrin IX prosthetic group) [Karhunen 1990]; heme [Hofrichter 2002, Chowdhary 2019]
Activators (+) in Phlebia radiata: H2O2 (H2O2-dependent) [Karhunen 1990]
Inhibitors (-) in Phlebia radiata: catalase (inhibits oxidation of vanillylacetone completely, oxidation of NADH at high concentrations partially) [Karhunen 1990]; diphosphate (inhibits phenol red oxidation to 50%, NADH oxidation at high concentrations partially) [Karhunen 1990]; not inhibited by sodium diphosphate, mannitol, Mn3+-chelators [Karhunen 1990]; Superoxide dismutase (inhibits phenol red oxidation to 50%, vanillylacetone oxidation to 90%, NADH oxidation at high concentrations partially) [Karhunen 1990]
Function in Phlebia radiata: physiological function (manganese peroxidase is a key contributor in the microbial ligninolytic system. It mainly oxidizes Mn2+ ions that remain present in wood and soils, into more reactive Mn3+ form, stabilized by fungal chelators like oxalic acids. Mn3+ acts as a diffusible redox intermediate, a low molecular weight compound, which breaks phenolic lignin and produces free radicals that have a tendency to disintegrate involuntarily) [Chowdhary 2019]
Localisation in Phlebia radiata: extracellular [Karhunen 1990, Hofrichter 2002]
Source tissue in Phlebia radiata: culture condition:wheat straw-grown cell [Chowdhary 2019]
Post-translational modification in Phlebia radiata: glycoprotein (10% w/w carbohydrates) [Karhunen 1990]; glycoprotein [Hofrichter 2002]
Subunits in Phlebia radiata: x * 49000, SDS-PAGE [Karhunen 1990]; x * 68000, SDS-PAGE [Chowdhary 2019]
Molecular weight in Phlebia radiata: 49000 Da (x * 49000, SDS-PAGE) [Karhunen 1990]; 44000-50000 Da [Hofrichter 2002]
pH optimum in Phlebia radiata: pI: 3.8 [Karhunen 1990]; 4 (oxidation of NADH) [Karhunen 1990]
Temperature optimum in Phlebia radiata: assay at room temperature [Karhunen 1990]
pH stability in Phlebia radiata: 3-6 (stable) [Karhunen 1990]
Application in Phlebia radiata: biofuel production (microbial MnPs can convert lignin into biomass so that the sugar can be converted into biofuels) [Chowdhary 2019]; environmental protection (manganese peroxidases have a potential for degradation of many xenobiotic compounds and produce polymeric products formulated them into valuable tools for bioremediation purposes) [Chowdhary 2019]; maganese peroxidase (MnP) has a great application potential and ample opportunities in diverse area, such as alcohol, pulp and paper, biofuel, agriculture, cosmetic, textile, and food industries detailed overview [Chowdhary 2019]
Names used in Phlebia radiata: manganese peroxidase 2 (UniProt) [Chowdhary 2019]; Mn2+:H2O2 oxidoreductase [Chowdhary 2019]; MnP [Chowdhary 2019]; MnP2 [Chowdhary 2019]; MnP2 (UniProt) [Chowdhary 2019]

Protein in Trametes versicolor: syn. Coriolus versicolor, white rot basidomycete, strain PRL 572, 5 isoenzymes; 70% degree of identity of 3 studied isozymes [Johansson 1993a]; syn. Coriolus versicolor, white rot basidomycete, strain PRL 572, 5 isoenzymes [Johansson 1993b]; studied in [Ruttimann-Johnson 1994, Hofrichter 2002, Erdem 2009, Elisashvili 2009, Erden 2009]; strain 235, 428 and 775 [Songulashvili 2007]; mnp (Q6KB19) [Yeo 2007]
Natural substrates and products in Trametes versicolor: Mn2+ + H+ + H2O2 -> Mn3+ + H2O (involved in lignin-degradation) [Johansson 1993b, Hofrichter 2002]; Mn2+ + H+ + H2O2 -> Mn3+ + H2O [Erdem 2009]; the enzyme is essential for lignin degradation [Elisashvili 2009]
Substrates and products in Trametes versicolor: Mn2+ + H+ + H2O2 -> Mn3+ + H2O [Johansson 1993a, Johansson 1993b, Ruttimann-Johnson 1994]; Mn2+ + H+ + H2O2 -> Mn3+ + H2O (product: Mn3+ oxidizes lignin) [Hofrichter 2002]; MnP oxidizes synthetic melanoidine [Hofrichter 2002]; phenol red + H2O2 -> ? [Songulashvili 2007]; Mn2+ + 2,6-dimethoxyphenol + H2O2 -> ? (activity assay) [Erdem 2009]; lingnin containing agricultural waste, like almond shells, hazelnut husks, clover straw, sunflower stems and hazelnut cobs are used as substrate for submerged cultures [Erdem 2009]; 2,6-dimethoxyphenol + H2O2 -> ? [Erden 2009]; guaiacol + H2O2 -> ? [Erden 2009]
Cofactors in Trametes versicolor: heme (heme protein) [Johansson 1993b, Hofrichter 2002]
Metals and ions in Trametes versicolor: Manganese [Erdem 2009, Elisashvili 2009]; Mn2+ [Erden 2009]
Activators (+) in Trametes versicolor: H2O2 (H2O2-dependent) [Johansson 1993a, Johansson 1993b]
Specific activity in Trametes versicolor: 284-422: 5 isozymes, expressed as spectral change in DELTAA per min and mg of heme-containing protein [Johansson 1993b]; enzyme yield is species-dependent and strain-dependent, the carbon source and lignocellulosic substrate play a crucial role in enzyme production [Elisashvili 2009]
Localisation in Trametes versicolor: extracellular [Johansson 1993a, Johansson 1993b, Hofrichter 2002, Elisashvili 2009]
Source tissue in Trametes versicolor: fruit body [Erden 2009]
Post-translational modification in Trametes versicolor: glycoprotein (TvMnP1: 6% w/w carbohydrates, 0.6 mol glucose, 9.8 mol mannose and 6.7 mol glucosamine per mol protein, TvMnP2: 4% w/w carbohydrates, 0.8 mol glucose, 6.4 mol mannose and 3.6 mol glucosamine per mol protein, glucose may be from gel filtration on Sephadex) [Johansson 1993a]; glycoprotein [Hofrichter 2002]
Subunits in Trametes versicolor: x * 44000, isozyme TvMP4, x * 44500, isozyme TvMP2 and TvMP5, 1 * 45000, isozyme TvMP1 and TvMP3, SDS-PAGE [Johansson 1993b]
Molecular weight in Trametes versicolor: 44500 Da (TvMP2) [Johansson 1993a]; 45000 Da (TvMP1) [Johansson 1993a]; 44000 Da (x * 44000, isozyme TvMP4, x * 44500, isozyme TvMP2 and TvMP5, 1 * 45000, isozyme TvMP1 and TvMP3, SDS-PAGE) [Johansson 1993b]; 44500 Da (x * 44000, isozyme TvMP4, x * 44500, isozyme TvMP2 and TvMP5, 1 * 45000, isozyme TvMP1 and TvMP3, SDS-PAGE) [Johansson 1993b]; 45000 Da (x * 44000, isozyme TvMP4, x * 44500, isozyme TvMP2 and TvMP5, 1 * 45000, isozyme TvMP1 and TvMP3, SDS-PAGE) [Johansson 1993b]; 45000 Da [Hofrichter 2002]; 49000 Da [Hofrichter 2002]
pH optimum in Trametes versicolor: 5 isozymes, pI: 2.9-3.2 [Johansson 1993b]; 6 (optimal pH for MnP production in submerged culture) [Erdem 2009]
Cloning in Trametes versicolor: cloning of a full MnP cDNA from Trametes versicolor, and introducing an extra copy of the MnP gene under the control of a glyceraldehyde-3-phosphate dehydrogenase gene promoter from Aspergillus nidulans, into the genome of the wild type strain using a genetic transformation procedure. The gene is cloned and transferred into an expression vector (pBARGPE1) carrying a phosphinothricin resistance gene (bar) as a selectable marker to yield the expression vector, pBARTvMnP2. Transformants are generated through genetic transformation using pBARTvMnP2 [Yeo 2007]
Purification in Trametes versicolor: 3 isoenzymes [Johansson 1993a]; 5 isozymes [Johansson 1993b]
Application in Trametes versicolor: biotechnology (biotechnological applications require large amounts of low-cost enzymes, one of the appropriate approaches for this is to utilize the potential of lignocellulosic wastes, some of which may contain significant concentrations of soluble carbohydrates and inducers of enzyme synthesis, ensuring efficient production of ligninolytic enzymes) [Erdem 2009]; industry (the ligninolytic enzymes of Basidiomycete are of fundamental importance for the efficient bioconversion of plant residues and they are prospective for the various biotechnological applications in pulp and paper, food, textile and dye industries, bioremediation, cosmetics, analytic biochemistry, and many others) [Elisashvili 2009]
Names used in Trametes versicolor: manganese peroxidase [Erdem 2009, Elisashvili 2009, Erden 2009]; manganese-dependent peroxidase [Erdem 2009, Elisashvili 2009]; MnP [Erdem 2009, Elisashvili 2009]

References:
[Johansson 1993a] Johansson, T.; Welinder, K.G.; Nyman, P.O. Isozymes of lignin peroxidase and manganese(II) peroxidase from the white-rot basidiomycete Trametes versicolor. II. Partial sequences, peptide maps, and amino acid and carbohydrate compositions (1993), Arch. Biochem. Biophys., 300, 57-62.
[Karhunen 1990] Karhunen, E.; Kantelinen, A.; Niku-Paavola, M.L. Mn-dependent peroxidase from the lignin-degrading white rot fungus Phlebia radiata (1990), Arch. Biochem. Biophys., 279, 25-31.
[Johansson 1993b] Johansson, T.; Nyman, P.O. Isozymes of lignin peroxidase and manganese(II) peroxidase from the white-rot basidiomycete Trametes versicolor. I. Isolation of enzyme forms and characterization of physical and catalytic properties (1993), Arch. Biochem. Biophys., 300, 49-56.
[Dzedzyulya 2000] Dzedzyulya, E.I.; Becker, E.G. Mn-peroxidase from Bjerkandera adusta 90-41. Purification and substrate specificity (2000), Biochemistry, 65, 707-712.
[Wang 2002] Wang, Y.; Vazquez-Duhalt, R.; Pickard, M.A. Purification, characterization, and chemical modification of manganese peroxidase from Bjerkandera adusta UAMH 8258 (2002), Curr. Microbiol., 45, 77-87.
[Sarkar 1997] Sarkar, S.; Martinez, A.T.; Martinez, M.J. Biochemical and molecular characterization of a manganese peroxidase isoenzyme from Pleurotus ostreatus (1997), Biochim. Biophys. Acta, 1339, 23-30.
[Ruttimann-Johnson 1994] Ruttimann-Johnson, C.; Cullen, D.; Lamar, R.T. Manganese peroxidases of the white rot fungus Phanerochaete sordida (1994), Appl. Environ. Microbiol., 60, 599-605.
[Martinez 1996] Martinez, M.J.; Ruiz-Duenas, F.J.; Guillen, F.; Martinez, A.T. Purification and catalytic properties of two manganese peroxidase isoenzymes from Pleurotus eryngii (1996), Eur. J. Biochem., 237, 424-432.
[Palma 2000] Palma, C.; Martinez, A.T.; Lema, J.M.; Martinez, M.J. Different fungal manganese-oxidizing peroxidases: A comparison between Bjerkandera sp. and Phanerochaete chrysosporium (2000), J. Biotechnol., 77, 235-245.
[Hofrichter 2002] Hofrichter, M. Review: Lignin conversion by manganese peroxidase (MnP) (2002), Enzyme Microb. Technol., 30, 454-466.
[Songulashvili 2007] Songulashvili, G.; Elisashvili, V.; Wasser, S.P.; Nevo, E.; Hadar, Y. Basidiomycetes laccase and manganese peroxidase activity in submerged fermentation of food industry wastes (2007), Enzyme Microb. Technol., 41, 57-61.
[Yeo 2007] Yeo, S.; Park, N.; Song, H.; Choi, H.T. Generation of a transformant showing higher manganese peroxidase (Mnp) activity by overexpression of Mnp gene in Trametes versicolor (2007), J. Microbiol., 45, 213-218.
[Catal 2008] Catal, T.; Liu, H.; Bermek, H. Selenium induces manganese-dependent peroxidase production by the white-rot fungus Bjerkandera adusta (Willdenow) P. Karsten (2008), Biol. Trace Elem. Res., 123, 211-217.
[Erdem 2009] Erdem, E.; Ucar, M.; Kaymaz, Y.; Pazarlioglu, N. New and different lignocellulosic materials from Turkey for laccase and manganese peroxidase production by Trametes versicolor (2009), Eng. Life Sci., 9, 60-65.
[Elisashvili 2009] Elisashvili, V.; Kachlishvili, E. Physiological regulation of laccase and manganese peroxidase production by white-rot Basidiomycetes (2009), J. Biotechnol., 144, 37-42.
[Erden 2009] Erden, E.; Cigdem Ucar, M.; Gezer, T.; Pazarlioglu, N. Screening for ligninolytic enzymes from autochthonous fungi and applications for decolorization of Remazole Marine Blue (2009), Braz. J. Microbiol., 40, 346-353.
[Zhang 2020] Zhang, H.; Zhang, X.; Geng, A. Expression of a novel manganese peroxidase from Cerrena unicolor BBP6 in Pichia pastoris and its application in dye decolorization and PAH degradation (2020), Biochem. Eng. J., 153, 107402 .
[Bronikowski 2018] Bronikowski, A.; Koschorreck, K.; Urlacher, V.B. Redesign of a new manganese peroxidase highly expressed in Pichia pastoris towards a lignin-degrading versatile peroxidase (2018), ChemBioChem, 19, 2481-2489 .
[Zhang 2018] Zhang, H.; Zhang, J.; Zhang, X.; Geng, A. Purification and characterization of a novel manganese peroxidase from white-rot fungus Cerrena unicolor BBP6 and its application in dye decolorization and denim bleaching (2018), Process Biochem., 66, 222-229 .
[Chowdhary 2019] Chowdhary, P.; Shukla, G.; Raj, G.; Ferreira, L.; Bharagava, R. Microbial manganese peroxidase a ligninolytic enzyme and its ample opportunities in research (2019), SN Appl. Sci., 1, 45 .